Pathway: S-adenosyl-L-methionine biosynthesis
Organism: Bacillus mycoides (strain KBAB4) (Bacillus weihenstephanensis)

Class: Amino-acid biosynthesis

Sub-pathway: S-adenosyl-L-methionine from L-methionine
Step 1 of 1: S-adenosylmethionine synthase, gene metK (BcerKBAB4_4594), UniProt A9VLC6, EC 2.5.1.6
  L-methionine + ATP + H2O = S-adenosyl-L-methionine + phosphate + diphosphate [RHEA:21080]
  Cofactors: Mg(2+), K(+)
  Location: Cytoplasm
  Function: Catalyzes the formation of S-adenosylmethionine (AdoMet) from methionine and ATP. The overall synthetic reaction is composed of two sequential steps, AdoMet formation and the subsequent tripolyphosphate hydrolysis which occurs prior to release of AdoMet from the enzyme.
  Evidence for the pathway: by sequence model
